An enzyme

Reaction
- (1) S-adenosyl-L-methionine + 2-methyl-6-phytylbenzene-1,4-diol = S-adenosyl-L-homocysteine + 2,3-dimethyl-6-phytylbenzene-1,4-diol
- (2) S-adenosyl-L-methionine + 2-methyl-6-all-trans-nonaprenylbenzene-1,4-diol = S-adenosyl-L-homocysteine + plastoquinol
- (3) S-adenosyl-L-methionine + 6-geranylgeranyl-2-methylbenzene-1,4-diol = S-adenosyl-L-homocysteine + 6-geranylgeranyl-2,3-dimethylbenzene-1,4-diol

Reactions in KEGG
- 2-Methyl-6-phytylquinol + S-Adenosyl-L-methionine <=> 2,3-Dimethyl-5-phytylquinol + S-Adenosyl-L-homocysteine (R07501)
- S-Adenosyl-L-methionine + 2-Methyl-6-solanyl-1,4-benzoquinol <=> S-Adenosyl-L-homocysteine + Plastoquinol-9 (R10709)
- S-Adenosyl-L-methionine + 6-Geranylgeranyl-2-methylbenzene-1,4-diol <=> S-Adenosyl-L-homocysteine + 6-Geranylgeranyl-2,3-dimethylbenzene-1,4-diol (R10710)

Substrates
- S-adenosyl-L-methionine; 2-methyl-6-phytylbenzene-1,4-diol; 2-methyl-6-all-trans-nonaprenylbenzene-1,4-diol; 6-geranylgeranyl-2-methylbenzene-1,4-diol

Products
- plastoquinol

Pathways
- Ubiquinone and other terpenoid-quinone biosynthesis (map00130)
- Metabolic pathways (map01100)
- Biosynthesis of secondary metabolites (map01110)

This enzyme is 2-methyl-6-phytyl-1,4-hydroquinone methyltransferase.
EC 2.1.1.295
Class: Transferases > Transferring one-carbon groups > Methyltransferases
Systematic name: S-adenosyl-L-methionine:2-methyl-6-phytyl-1,4-benzoquinol C-3-methyltransferase
Also called: VTE3 (gene name); 2-methyl-6-solanyl-1,4-hydroquinone methyltransferase; MPBQ/MSBQ methyltransferase; MPBQ/MSBQ MT

Comment
- Involved in the biosynthesis of plastoquinol, as well as vitamin E (tocopherols and tocotrienols).

Orthologs
- MPBQ/MSBQ methyltransferase (VTE3, APG1, K12502): Arabidopsis APG1
- MPBQ/MSBQ methyltransferase (K18534)

History
- EC 2.1.1.295 created 2014

References
- Shintani DK et al. The role of 2-methyl-6-phytylbenzoquinone methyltransferase in determining tocopherol composition in Synechocystis sp. PCC6803. FEBS Lett 511:1-5 (2002) PMID:11821038
- Cheng Z et al. Highly divergent methyltransferases catalyze a conserved reaction in tocopherol and plastoquinone synthesis in cyanobacteria and photosynthetic eukaryotes. Plant Cell 15:2343-56 (2003) PMID:14508009
- Van Eenennaam AL et al. Engineering vitamin E content: from Arabidopsis mutant to soy oil. Plant Cell 15:3007-19 (2003) PMID:14630966
